Protein: OSTF1 (osteoclast stimulating factor 1)
Species: Homo sapiens
Database: PhosphoSitePlus regulatory sites
Protein type: Adaptor/scaffold; Motility/polarity/chemotaxis
UniProt: Q92882

Modified sites with a known effect (1):
- S202 phosphorylation: TDAVRTLsNAEDYLD | function: molecular association, regulation; intracellular localization | process: carcinogenesis, induced; cell motility, induced | protein binding: MYO1E (disrupted) | PMID 21501342; 27502487
